Causal activity model. Organism: Mus musculus.

1. activity of Cd2ap [PMID 31461442]
   occurs in: podocyte [PMID 31461442]
   is causally upstream of or within gene expression [PMID 31461442]

2. activity of Fyn [PMID 31461442]
   occurs in: podocyte [PMID 31461442]
   is causally upstream of or within gene expression [PMID 31461442]

3. activity of Cd2ap [PMID 31461442]
   occurs in: mesangial cell [PMID 31461442]
   is causally upstream of or within gene expression [PMID 31461442]

4. activity of Fyn [PMID 31461442]
   occurs in: mesangial cell [PMID 31461442]
   is causally upstream of or within gene expression [PMID 31461442]

5. activity of Cd2ap [PMID 31461442]
   occurs in: endothelial cell [PMID 31461442]
   is causally upstream of or within gene expression [PMID 31461442]

6. activity of Fyn [PMID 31461442]
   occurs in: endothelial cell [PMID 31461442]
   is causally upstream of or within gene expression [PMID 31461442]

Gene products: Cd2ap, Fyn

Model: Cd2ap, Fyn mouse PMID:31461442